ERC-Exos isolation, CSE preparation, and the protective mechanism of MFGE8-expressing CSE in colitis
Oral Microcapsules Encapsulating Endometrial Regenerative Cell-Derived Exosomes Promote Intestinal Epithelial Barrier Repair and Ameliorate Experimental Colitis. Guang-Mei Yang, et al. Int J Nanomedicine. 2026;21(NA). PMC13022928, F8

Schematic representation of ERC-Exos isolation, CSE preparation, and the protective mechanism of MFGE8-expressing CSE in colitis. Orally administered CSE resists harsh gastric degradation (protected by the CS and SA matrix) while undergoing pH-responsive degradation in the colon for targeted ERC-Exos release. Mechanistically, MFGE8 on ERC-Exos binds to αvβ5 integrins on damaged intestinal epithelial cells, activating the PI3K/AKT/mTOR pathway. This upregulates anti-apoptotic BCL-2, reduces pro-apoptotic BAX/cleaved Caspase-3, and functionally promotes epithelial proliferation (blue ↑), inhibits apoptosis (red ↓), and restores mucosal barrier integrity.In parallel, MFGE8 inhibits colon dendritic cell (DC) maturation (red ↓) and CD4⁺ T cell proliferation (red ↓), which reduces pro-inflammatory cytokines (IL-6, IL-1β, TNF-α; red ↓) and increases anti-inflammatory IL-10 (blue ↑). Collectively, these dual effects (epithelial repair + immune homeostasis) synergistically alleviate intestinal inflammation and UC

Candidate Mus musculus genes, from OCR of the figure and alias matching: tor, Cd4, Mfge8
